Complex: LIN-10-LIN-2-LIN-7 complex, LIN7B variant
Organism: Homo sapiens
Complex Portal accession: CPX-7743
Also called: CASK-Veli-Mint1 complex

Scaffolding complex which appears to act as a major organization hub for modulating cellular functions, such as neuronal synaptic transmission, and cell polarity establishment and maintenance, with four PDZ domains, an SH3-GK tandem, and a PTB domain not involved in complex formation and thus available for binding to various target proteins. May associate with the motor protein KIF17 (Q9P2E2) to transport vesicles containing N-methyl-D-aspartate (NMDA) receptor subunit NR2B (Q13224) along microtubules..

Properties: Complex formation requires heterodimerization of the L27 domains of CASK and LIN7B. The interaction between CASK and APBA1 is mediated by the CaMK domain of CASK. It is unclear if kinase activity is required in this complex.

Gene Ontology: membrane (GO:0016020); protein transport (GO:0015031)

Components:
1. CASK (Peripheral plasma membrane protein CASK, UniProt O14936)
2. APBA1 (Amyloid-beta A4 precursor protein-binding family A member 1, UniProt Q02410)
3. LIN7B (Protein lin-7 homolog B, UniProt Q9HAP6)

Reactome: R-HSA-6794330
Evidence: biological system reconstruction evidence based on inference from background scientific knowledge used in manual assertion (ECO:0005547)
References: PMID 15863617, PMID 10846156